MYL6 (myosin, light chain 6, alkali, smooth muscle and non-muscle)
Signalling relations curated in SPIKE. Organism: Homo sapiens.

Member of: ELC (muscle) (family); ELC (family)
Interacts with: MAP3K3 (Y2H) [PMID 14743216, 17145710]; MOB4 (IP) [PMID 16169070]; IKBKE (Y2H) [PMID 14743216, 17145710]; IKBKG (Y2H) [PMID 14743216, 17145710]; HLA-B (Y2H) [PMID 17145710]; GRB2 (Y2H) [PMID 17145710]; EIF1B (Y2H) [PMID 17145710]; VCL (IP) [PMID 16189514]; VHL (Y2H) [PMID 17145710]; RIPK3 (Y2H) [PMID 14743216, 17145710]; NUDT21 (Y2H) [PMID 16189514, 17145710]; CHUK (Y2H) [PMID 14743216, 17145710]; EWSR1 (IP) [PMID 16189514, 16713569]; DNAJB9 (IP) [PMID 16169070]; NFKB1 (IP) [PMID 14743216]; TNFRSF1A (Y2H) [PMID 14743216, 17145710]; EIF6 (Y2H) [PMID 17145710]; ACTB (Y2H) [PMID 17145710]